thonzonium bromide
Mus musculus, Comparative Toxicogenomics Database, MeSH C000609116

Effects on cell and tissue processes:
- thonzonium bromide inhibits the reaction [oligomycin A results in increased negative regulation of ATP biosynthetic process], in Myocytes, Cardiac, Cell Line (PMID 28942281)
- thonzonium bromide inhibits the reaction [Oxygen deficiency results in increased negative regulation of ATP biosynthetic process], in Myocytes, Cardiac, Cell Line (PMID 28942281)
- thonzonium bromide results in decreased positive regulation of mitochondrial membrane potential, in Myocytes, Cardiac, Cell Line (PMID 28942281)
